The pathways of androgen biosynthesis
The Syndrome of 17,20 Lyase Deficiency. Walter L. Miller. J Clin Endocrinol Metab. 2012 Jan;97(1):59-67. PMC3251937, F1

The pathways of androgen biosynthesis. The classic pathway and the alternative “backdoor pathway” are shown. The classic pathway proceeds from 17OH-Preg to DHEA, to androstenedione or androstenediol to testosterone in the testis, and thence to DHT in genital skin. The backdoor pathway proceeds from 17OH-Preg to 17OH-Prog, 17OH-DHP, 17OH-Allo, androsterone, androstanediol, and thence to DHT, all in the testis. The enzymes and cofactors shown in the classic pathway are: P450scc (cholesterol side-chain cleavage enzyme), StAR (steroidogenic acute regulatory protein), P450c17 (17α-hydroxylase/17,20-lyase), 3β-HSD (3β-hydroxysteroid dehydrogenase, type 2), cytochrome b5, 17β-HSD3 (17β-hydroxysteroid dehydrogenase, type 3), and 5αR2 (5α-reductase, type 2). The alternative pathway is characterized by the presence of three additional enzymes: 5αR1 (5α-reductase, type 1), reductive 3α-HSD (AKR1C2/4), and oxidative 3α-HSD (17β-HSD6, also known as RoDH and/or AKR1C4). Steroid names include: 17OH-Preg, 17-hydroxypregnenolone; 17OH-Prog, 17-hydroxyprogesterone; 17OH-DHP, 17-hydroxydihydroprogesterone (5α-pregnan-17α-ol-3,20-dione); 17OH-Allo, 17-hydroxy-allopregnanolone (5α-pregnan-3α,17α-diol-20-one); androstenediol, androsta-5-ene-3β,17β-diol; and androstanediol, 5α-androstane-3α,17β-diol.

Text mining of the figure suggests these Homo sapiens genes: CYP11A1, STAR, GUCY2C, CD163L1, CYP17A1, HSD3B1, IK, DYRK3, TUBB4A
